Ubiquinone and other terpenoid-quinone biosynthesis in Acinetobacter baylyi ADP1
Subsystem of OptFlux repository model iAbaylyiV4, a genome-scale metabolic model of Acinetobacter baylyi ADP1. It holds 1 reaction and 3 genes.
The model file names no subsystems; reactions are grouped by the subsystem or pathway that their identifiers have in BiGG, VMH, KEGG or MetaCyc, so a group may be only a fragment of its pathway.

- l-glutamate + p-hydroxyphenylpyruvate <-> 2-oxoglutarate + l-tyrosine in the cytosol. tyrosine aminotransferase, encoded by ACIAD_RS02725 [ACIAD0597] or ACIAD_RS11695 [ACIAD2574] or ACIAD_RS00525 [ACIAD0112].

Genes: ACIAD_RS02725, ACIAD_RS11695, ACIAD_RS00525